Reactions recorded in ECMDB (Escherichia coli K-12 MG1655)

1-Octadec-11-enoyl-sn-glycerol 3-phosphate + Water => Glycerol 3-phosphate + Hydrogen ion + Octadecenoate (N-C18:1) (PMID 21988831)
dUDP + Adenosine triphosphate => Adenosine diphosphate + Deoxyuridine triphosphate + ADP (PW_R003538)
Adenosine triphosphate + dTDP => Adenosine diphosphate + Thymidine 5'-triphosphate + ADP (PW_R003541)
Guanosine triphosphate + a reduced flavodoxin => dGTP + an oxidized flavodoxin + Water (PW_R003430)
Adenosine triphosphate + a reduced flavodoxin => an oxidized flavodoxin + Water + dATP (PW_R003435)
Cytidine triphosphate + a reduced flavodoxin => Water + an oxidized flavodoxin + dCTP (PW_R003542)
Uridine triphosphate + a reduced flavodoxin => Water + an oxidized flavodoxin + Deoxyuridine triphosphate (PW_R003543)
Guanosine diphosphate + reduced thioredoxin => oxidized thioredoxin + Water + dGDP (PW_R003431)
Adenosine diphosphate + reduced thioredoxin + ADP <=> Water + oxidized thioredoxin + dADP (PW_R003436)
Guanosine diphosphate + a reduced NrdH glutaredoxin-like protein => Water + an oxidized NrdH glutaredoxin-like protein + dGDP (PW_R003433)
1-Octadecanoyl-sn-glycerol 3-phosphate + Water => Glycerol 3-phosphate + Hydrogen ion + Octadecanoate (N-C18:0) (PMID 21988831)
Adenosine diphosphate + a reduced NrdH glutaredoxin-like protein + ADP => an oxidized NrdH glutaredoxin-like protein + Water + dADP (PW_R003437)
CDP + a reduced NrdH glutaredoxin-like protein => Water + dCDP + an oxidized NrdH glutaredoxin-like protein (PW_R003544)
Adenosine diphosphate + Phosphate + 4 Hydrogen ion + ADP <=> Water + 3 Hydrogen ion + Adenosine triphosphate (PW_R003434)
β-D-fructofuranose 1-phosphate + Adenosine triphosphate => Adenosine diphosphate + Hydrogen ion + Fructose 1,6-bisphosphate + ADP (PW_R003439)
Glycerol 3-phosphate + menaquinone-8 => Menaquinol 8 + Dihydroxyacetone phosphate (PW_R003440)
a glycerophosphodiester + Water => Hydrogen ion + Alcohol + Glycerol 3-phosphate (PW_R003442)
sn-glycero-3-phosphocholine + Water => Hydrogen ion + Benzyl alcohol + Glycerol 3-phosphate (PW_R003444)
sn-glycero-3-phosphoethanolamine + Water => Benzyl alcohol + Hydrogen ion + Glycerol 3-phosphate (PW_R003445)
Glycerophosphoglycerol + Water => Benzyl alcohol + Hydrogen ion + Glycerol 3-phosphate (PW_R003446)
glycerophosphoserine + Water => Hydrogen ion + Benzyl alcohol + Glycerol 3-phosphate (PW_R003447)
1-Tetradec-7-enoyl-sn-glycerol 3-phosphate + Water => Glycerol 3-phosphate + Hydrogen ion + Tetradecenoate (N-C14:1) (PMID 21988831)
Glycerol + Adenosine triphosphate => Hydrogen ion + Adenosine diphosphate + Glycerol 3-phosphate + ADP (PW_R003443)
UDP-N-acetyl-α-D-muramate + L-Alanine + Adenosine triphosphate => Adenosine diphosphate + Phosphate + Hydrogen ion + UDP-N-Acetylmuramoyl-L-alanine + ADP (PW_R003449)
UDP-N-acetylmuramoyl-L-alanyl-D-glutamate + Meso-2,6-Diaminoheptanedioate + Adenosine triphosphate + UDP-N-Acetylmuramoyl-L-alanyl-D-glutamate => Adenosine diphosphate + Phosphate + Hydrogen ion + UDP-N-Acetylmuramoyl-L-alanyl-D-gamma-glutamyl-meso-2,6-diaminopimelate + ADP (PW_R003450)
UDP-N-Acetylmuramoyl-L-alanyl-D-gamma-glutamyl-meso-2,6-diaminopimelate + D-Alanyl-D-alanine + Adenosine triphosphate => Adenosine diphosphate + Phosphate + Hydrogen ion + UDP-N-acetyl-α-D-muramoyl-L-alanyl-γ-D-glutamyl-meso-2,6-diaminopimeloyl-D-alanyl-D-alanine + ADP (PW_R003451)
UDP-N-acetyl-α-D-muramoyl-L-alanyl-γ-D-glutamyl-meso-2,6-diaminopimeloyl-D-alanyl-D-alanine + di-trans,octa-cis-undecaprenyl phosphate => Uridine 5'-monophosphate + Undecaprenyl-diphospho-N-acetylmuramoyl-L-alanyl-D-glutamyl-meso-2,6-diaminopimeloyl-D-alanyl-D-alanine (PW_R003452)
Undecaprenyl-diphospho-N-acetylmuramoyl-L-alanyl-D-glutamyl-meso-2,6-diaminopimeloyl-D-alanyl-D-alanine + Uridine diphosphate-N-acetylglucosamine => Uridine 5'-diphosphate + Hydrogen ion + lipid II(A) (PW_R003453)
2 lipid II(A) => Undecaprenyl diphosphate + Hydrogen ion + a peptidoglycan dimer (meso-diaminopimelate containing) (PW_R003454)
a peptidoglycan dimer (meso-diaminopimelate containing) => D-Alanine + a peptidoglycan with D,D cross-links (meso-diaminopimelate containing) (PW_R003455)
L-Phenylalanine + Oxygen <=> Oxoglutaric acid + Phenylpyruvic acid (PW_R003456)
L-Phenylalanine + Oxygen <=> Carbon dioxide + Sinapyl alcohol (PW_R003458)
1-Tetradecanoyl-sn-glycerol 3-phosphate + Water => Glycerol 3-phosphate + Hydrogen ion + tetradecanoate (n-C14:0) (PMID 21988831)
alkylsulfonate + FMNH2 + Oxygen => Betaine aldehyde + Sulfite + Flavin Mononucleotide + Water + 2 Hydrogen ion (PW_R003462)
Butanesulfonate + Oxygen + FMNH2 => Hydrogen ion + Water + Sulfite + Flavin Mononucleotide + Betaine aldehyde (PW_R003467)
Oxygen + FMNH2 + 3-(N-morpholino)propanesulfonate => Sulfite + Water + Hydrogen ion + Flavin Mononucleotide + Betaine aldehyde (PW_R003468)
ethanesulfonate + Oxygen + FMNH2 => Hydrogen ion + Water + Flavin Mononucleotide + Sulfite + Betaine aldehyde (PW_R003469)
isethionate + Oxygen + FMNH2 => Betaine aldehyde + Flavin Mononucleotide + Hydrogen ion + Water + Sulfite (PW_R003470)
Oxygen + methanesulfonate + FMNH2 + Methanesulfonate => Hydrogen ion + Water + Flavin Mononucleotide + Sulfite + Betaine aldehyde (PW_R003471)
Cyanide + Thiosulfate => Thiocyanate + Sulfite + Hydrogen ion (PW_R003463)
O-Acetylserine + Thiosulfate => Cysteine-S-sulfate + Acetic acid (PW_R005147)
8 L-glutamyl-tRNA(Glu) + 8 NADPH => 8 tRNA(Glu) + 8 NADP + 8 (S)-4-Amino-5-oxopentanoate (PW_R003473)
2 Hydrogen ion + Water + (S)-Ureidoglycolic acid => Carbon dioxide + Glyoxylic acid + 2 Ammonium (PMID 21988831)
8 (S)-4-Amino-5-oxopentanoate => 8 5-Aminolevulinic acid (PW_R003474)
8 5-Aminolevulinic acid => 4 Hydrogen ion + 8 Water + 4 Porphobilinogen (PW_R003475)
Uroporphyrinogen III + 4 Hydrogen ion => 4 Carbon dioxide + Coproporphyrinogen III (PW_R003480)
Uroporphyrinogen I + 4 Hydrogen ion => 4 Carbon dioxide + Coproporphyrinogen I (PW_R003481)
S-adenosyl-L-methionine + Coproporphyrinogen III => 5'-Deoxyadenosine + L-Methionine + Carbon dioxide + Protoporphyrinogen IX (PW_R003483)
Protoporphyrinogen IX + 3 Oxygen => Protoporphyrin IX + 3 Hydrogen peroxide (PW_R003484)
Protoporphyrinogen IX + menaquinone-8 => Protoporphyrin IX + Menaquinol 6 (PW_R003485)
2 Glyoxylic acid + Hydrogen ion <=> Tartronate semialdehyde + Carbon dioxide (R00013; PMID 22102590, 21988831)
Protoporphyrin IX + Iron => 2 Hydrogen ion + ferroheme b (PW_R003486)
ferroheme b + Water + Farnesyl pyrophosphate => Heme O + Pyrophosphate (PW_R003487)
ferroheme b + Hydrogen peroxide => Heme D (PW_R003488)
Uroporphyrinogen III + S-adenosyl-L-methionine => Hydrogen ion + S-Adenosylhomocysteine + Precorrin-1 (PW_R003489)
Precorrin-2 + NAD => NADH + Hydrogen ion + Sirohydrochlorin (PW_R003491)
Sirohydrochlorin + Iron => 2 Hydrogen ion + Siroheme (PW_R003492)
2-Ketobutyric acid + Coenzyme A => Formic acid + Propionyl-CoA (PW_R003493)
Propionyl-CoA + Phosphate => Coenzyme A + propanoyl phosphate + Propanoyl phosphate (PW_R003494)
Adenosine diphosphate + propanoyl phosphate + ADP + Propanoyl phosphate => Adenosine triphosphate + Propionic acid (PW_R003495)